MNXR160878: Phospholipase A2 (16:1(9Z)/18:2(9Z,12Z)) (phosphatidylcholine)

Reaction: 1-16:1(9Z)-2-lysophosphatidylcholine (MNXM1091650) + (9Z,12Z)-octadecadienoate (MNXM1108069) = Phosphatidylcholine(16:1(9Z)/18:2(9Z,12Z)) (MNXM1093737) + H2O (WATER)
Not balanced or not checked.
Compounds:
- 1-16:1(9Z)-2-lysophosphatidylcholine (MNXM1091650; biggM:1agpc161)
- (9Z,12Z)-octadecadienoate (MNXM1108069; chebi:30245), C18H31O2, charge -1, SMILES CCCCC/C=C\C/C=C\CCCCCCCC(=O)[O-]
- Phosphatidylcholine(16:1(9Z)/18:2(9Z,12Z)) (MNXM1093737; biggM:pc1619Z182n6)
- H2O (WATER; mnx:WATER), H2O, charge 0, SMILES [H]O[H]

The same reaction in each source database:
- BiGG PLA2PC_HDE_LNA_c (Phospholipase A2 (16:1(9Z)/18:2(9Z,12Z)) (phosphatidylcholine)): H+ + Linoleic acid (all cis C18:2) n-6 + 1-16:1(9Z)-2-lysophosphatidylcholine = H2O H2O + Phosphatidylcholine(16:1(9Z)/18:2(9Z,12Z))
